5-methyldeoxycytidine
Rattus norvegicus, Comparative Toxicogenomics Database, MeSH C016569

Effects on cell and tissue processes:
- [Iron Carbonyl Compounds results in decreased C-5 methylation of cytosine] which results in decreased abundance of 5-methyldeoxycytidine, in Hippocampus, Mitochondria (PMID 29374603)
